Organism: Homo sapiens
Type: enzyme
EC: 2.7.11.1
General function: Involved in protein kinase activity
Domains: Pkinase (PF00069)

Associated metabolites
Adenosine triphosphate; ADP

Gene Ontology
Function: protein serine/threonine kinase activity; protein kinase activity; atp binding; adenyl ribonucleotide binding; adenyl nucleotide binding; purine nucleoside binding; nucleoside binding; kinase activity; transferase activity, transferring phosphorus-containing groups; transferase activity; catalytic activity; binding
Process: metabolic process; cellular metabolic process; phosphorus metabolic process; phosphate metabolic process; phosphorylation; protein amino acid phosphorylation

References
PMID 15670791

Protein: Aurora/Ipl1-related kinase 3 transcript variant 1 (gene AURKC, UniProt Q9UQB9, HMDBP09492, locus 19q13.43)